A glycan

Properties
- Mass: 1073
- Composition: (Gal)3 (Glc)1 (GlcNAc)2

This glycan is para-Lacto-N-neohexaose.
KEGG glycan G06069
Also called: (Gal)3 (Glc)1 (GlcNAc)2

Cross-references
- CCSD
- :
- 4883
- 11424
- 14389
- 16643
- 25167
- 36608
- GlyTouCan:
- G85278ER
- JCGGDB:
- JCGG-STR012149

References
- Kobata A. The third chains of living organisms--a trail of glycobiology that started from the third floor of building 4 in NIH. Arch Biochem Biophys 426:107-21 (2004) PMID:15158661
